Organism: Homo sapiens

Subunits
Actin-like protein 6A (ACTL6A, UniProt O96019). Involved in transcriptional activation and repression of select genes by chromatin remodeling (alteration of DNA-nucleosome topology). Required for maximal ATPase activity of SMARCA4/BRG1/BAF190A and for association of the SMARCA4/BRG1/BAF190A containing remodeling complex BAF with chromatin/nuclear matrix. Belongs to the neural progenitors-specific chromatin remodeling complex (npBAF complex) and is required for the proliferation of neural progenitors. During neural development a switch from a stem/progenitor to a post-mitotic chromatin remodeling mechanism occurs as neurons exit the cell cycle and become committed to their adult state. The transition from proliferating neural stem/progenitor cells to post-mitotic neurons requires a switch in subunit composition of the npBAF and nBAF complexes. As neural progenitors exit mitosis and differentiate into neurons, npBAF complexes which contain ACTL6A/BAF53A and PHF10/BAF45A, are exchanged for homologous alternative ACTL6B/BAF53B and DPF1/BAF45B or DPF3/BAF45C subunits in neuron-specific complexes (nBAF). The npBAF complex is essential for the self-renewal/proliferative capacity of the multipotent neural stem cells. The nBAF complex along with CREST plays a role regulating the activity of genes essential for dendrite growth (By similarity). Component of the NuA4 histone acetyltransferase (HAT) complex which is involved in transcriptional activation of select genes principally by acetylation of nucleosomal histones H4 and H2A. This modification may both alter nucleosome - DNA interactions and promote interaction of the modified histones with other proteins which positively regulate transcription. This complex may be required for the activation of transcriptional programs associated with oncogene and proto-oncogene mediated growth induction, tumor suppressor mediated growth arrest and replicative senescence, apoptosis, and DNA repair. NuA4 may also play a direct role in DNA repair when recruited to sites of DNA damage. Putative core component of the chromatin remodeling INO80 complex which is involved in transcriptional regulation, DNA replication and probably DNA repair.
Cyclin-C (CCNC, UniProt P24863). Component of the Mediator complex, a coactivator involved in regulated gene transcription of nearly all RNA polymerase II-dependent genes. Mediator functions as a bridge to convey information from gene-specific regulatory proteins to the basal RNA polymerase II transcription machinery. Mediator is recruited to promoters by direct interactions with regulatory proteins and serves as a scaffold for the assembly of a functional preinitiation complex with RNA polymerase II and the general transcription factors. Binds to and activates cyclin-dependent kinase CDK8 that phosphorylates the CTD (C-terminal domain) of the large subunit of RNA polymerase II (RNAp II), which may inhibit the formation of a transcription initiation complex.
Cell division protein kinase 8 (CDK8, UniProt P49336), EC 2.7.11.22; 2.7.11.23. Component of the Mediator complex, a coactivator involved in regulated gene transcription of nearly all RNA polymerase II-dependent genes. Mediator functions as a bridge to convey information from gene-specific regulatory proteins to the basal RNA polymerase II transcription machinery. Mediator is recruited to promoters by direct interactions with regulatory proteins and serves as a scaffold for the assembly of a functional preinitiation complex with RNA polymerase II and the general transcription factors. Phosphorylates the CTD (C-terminal domain) of the large subunit of RNA polymerase II (RNAp II), which may inhibit the formation of a transcription initiation complex. Phosphorylates CCNH leading to down-regulation of the TFIIH complex and transcriptional repression. Recruited through interaction with MAML1 to hyperphosphorylate the intracellular domain of NOTCH, leading to its degradation
Mediator of RNA polymerase II transcription subunit 21 (MED21, UniProt Q13503). Component of the Mediator complex, a coactivator involved in the regulated transcription of nearly all RNA polymerase II-dependent genes. Mediator functions as a bridge to convey information from gene-specific regulatory proteins to the basal RNA polymerase II transcription machinery. Mediator is recruited to promoters by direct interactions with regulatory proteins and serves as a scaffold for the assembly of a functional preinitiation complex with RNA polymerase II and the general transcription factors.
SWI/SNF-related matrix-associated actin-dependent regulator of chromatin subfamily B member 1 (SMARCB1, UniProt Q12824). Core component of the BAF (hSWI/SNF) complex. This ATP-dependent chromatin-remodeling complex plays important roles in cell proliferation and differentiation, in cellular antiviral activities and inhibition of tumor formation. The BAF complex is able to create a stable, altered form of chromatin that constrains fewer negative supercoils than normal. This change in supercoiling would be due to the conversion of up to one-half of the nucleosomes on polynucleosomal arrays into asymmetric structures, termed altosomes, each composed of 2 histones octamers. Stimulates in vitro the remodeling activity of SMARCA4/BRG1/BAF190A. Involved in activation of CSF1 promoter. Belongs to the neural progenitors-specific chromatin remodeling complex (npBAF complex) and the neuron-specific chromatin remodeling complex (nBAF complex). During neural development a switch from a stem/progenitor to a post-mitotic chromatin remodeling mechanism occurs as neurons exit the cell cycle and become committed to their adult state. The transition from proliferating neural stem/progenitor cells to post-mitotic neurons requires a switch in subunit composition of the npBAF and nBAF complexes. As neural progenitors exit mitosis and differentiate into neurons, npBAF complexes which contain ACTL6A/BAF53A and PHF10/BAF45A, are exchanged for homologous alternative ACTL6B/BAF53B and DPF1/BAF45B or DPF3/BAF45C subunits in neuron-specific complexes (nBAF). The npBAF complex is essential for the self-renewal/proliferative capacity of the multipotent neural stem cells. The nBAF complex along with CREST plays a role regulating the activity of genes essential for dendrite growth (By similarity). Plays a key role in cell-cycle control and causes cell cycle arrest in G0/G1.
SWI/SNF complex subunit SMARCC1 (SMARCC1, UniProt Q92922). Involved in transcriptional activation and repression of select genes by chromatin remodeling (alteration of DNA-nucleosome topology). May stimulate the ATPase activity of the catalytic subunit of the complex. Belongs to the neural progenitors-specific chromatin remodeling complex (npBAF complex) and the neuron-specific chromatin remodeling complex (nBAF complex). During neural development a switch from a stem/progenitor to a post-mitotic chromatin remodeling mechanism occurs as neurons exit the cell cycle and become committed to their adult state. The transition from proliferating neural stem/progenitor cells to post-mitotic neurons requires a switch in subunit composition of the npBAF and nBAF complexes. As neural progenitors exit mitosis and differentiate into neurons, npBAF complexes which contain ACTL6A/BAF53A and PHF10/BAF45A, are exchanged for homologous alternative ACTL6B/BAF53B and DPF1/BAF45B or DPF3/BAF45C subunits in neuron-specific complexes (nBAF). The npBAF complex is essential for the self-renewal/proliferative capacity of the multipotent neural stem cells. The nBAF complex along with CREST plays a role regulating the activity of genes essential for dendrite growth (By similarity).
SWI/SNF complex subunit SMARCC2 (SMARCC2, UniProt Q8TAQ2). Involved in transcriptional activation and repression of select genes by chromatin remodeling (alteration of DNA-nucleosome topology). Can stimulate the ATPase activity of the catalytic subunit of these complexes. May be required for CoREST dependent repression of neuronal specific gene promoters in non-neuronal cells. Belongs to the neural progenitors-specific chromatin remodeling complex (npBAF complex) and the neuron-specific chromatin remodeling complex (nBAF complex). During neural development a switch from a stem/progenitor to a post-mitotic chromatin remodeling mechanism occurs as neurons exit the cell cycle and become committed to their adult state. The transition from proliferating neural stem/progenitor cells to post-mitotic neurons requires a switch in subunit composition of the npBAF and nBAF complexes. As neural progenitors exit mitosis and differentiate into neurons, npBAF complexes which contain ACTL6A/BAF53A and PHF10/BAF45A, are exchanged for homologous alternative ACTL6B/BAF53B and DPF1/BAF45B or DPF3/BAF45C subunits in neuron-specific complexes (nBAF). The npBAF complex is essential for the self-renewal/proliferative capacity of the multipotent neural stem cells. The nBAF complex along with CREST plays a role regulating the activity of genes essential for dendrite growth (By similarity).
SWI/SNF-related matrix-associated actin-dependent regulator of chromatin subfamily E member 1 (SMARCE1, UniProt Q969G3). Involved in transcriptional activation and repression of select genes by chromatin remodeling (alteration of DNA-nucleosome topology). Belongs to the neural progenitors-specific chromatin remodeling complex (npBAF complex) and the neuron-specific chromatin remodeling complex (nBAF complex). During neural development a switch from a stem/progenitor to a post-mitotic chromatin remodeling mechanism occurs as neurons exit the cell cycle and become committed to their adult state. The transition from proliferating neural stem/progenitor cells to post-mitotic neurons requires a switch in subunit composition of the npBAF and nBAF complexes. As neural progenitors exit mitosis and differentiate into neurons, npBAF complexes which contain ACTL6A/BAF53A and PHF10/BAF45A, are exchanged for homologous alternative ACTL6B/BAF53B and DPF1/BAF45B or DPF3/BAF45C subunits in neuron-specific complexes (nBAF). The npBAF complex is essential for the self-renewal/proliferative capacity of the multipotent neural stem cells. The nBAF complex along with CREST plays a role regulating the activity of genes essential for dendrite growth (By similarity). Required for the coactivation of estrogen responsive promoters by Swi/Snf complexes and the SRC/p160 family of histone acetyltransferases (HATs). Also specifically interacts with the CoREST corepressor resulting in repression of neuronal specific gene promoters in non-neuronal cells.
SWI/SNF-related matrix-associated actin-dependent regulator of chromatin subfamily D member 2 (SMARCD2, UniProt Q92925). Involved in transcriptional activation and repression of select genes by chromatin remodeling (alteration of DNA-nucleosome topology).

Enzyme or complex: RNA polymerase II complex, chromatin structure modifying 2